ZIK1 (zinc finger protein interacting with K protein 1)
Homo sapiens, CollecTRI

Content: signed transcription factor to target gene interactions collected from curated and text-mined resources

Targets with no sign in the literature, counted as activated by default (1):
- ZIK1 (zinc finger protein interacting with K protein 1): ExTRI; PMID 8910362
